Organism: Homo sapiens
Source: Ramilowski location, location

Members (3):
1. TEKT1, TEKT2, TPGS1

Category: flagellum axoneme